A lipid-related gene of Mus musculus (LIPID MAPS Proteome Database).

EC Number: 2.7.1.137
Catalytic Activity: ATP + 1-phosphatidyl-1D-myo-inositol = ADP + 1-phosphatidyl-1D-myo-inositol 3-phosphate.
Cofactor: Name=Mn(2+); Xref=ChEBI:CHEBI:29035; Evidence={ECO:0000250};
Function: Catalytic subunit of the PI3K complex that mediates formation of phosphatidylinositol 3-phosphate which plays a key role in initiation and maturation of autophagosomes. Involved in the transport of lysosomal enzyme precursors to lysosomes. Required for the abcission step in cytokinesis. Required for transport from early to late endosomes (By similarity). {ECO:0000250}.
Similarity: Belongs to the PI3/PI4-kinase family. {ECO:0000255 PROSITE-ProRule:PRU00880}.
Similarity: Contains 1 C2 PI3K-type domain. {ECO:0000255 PROSITE- ProRule:PRU00880}.
Similarity: Contains 1 PI3K/PI4K domain. {ECO:0000255 PROSITE- ProRule:PRU00269}.
Similarity: Contains 1 PIK helical domain. {ECO:0000255 PROSITE- ProRule:PRU00878}.
Subcellular Location: Midbody {ECO:0000250}. Late endosome {ECO:0000250}. Note=Localizes also to discrete punctae along the ciliary axoneme and to the base of the ciliary axoneme. {ECO:0000269 PubMed:24089209}.
Subunit: Heterodimer. This subunit, part of a complex composed of regulatory and catalytic subunits, associates with regulatory subunit PIK3R4 (By similarity). Interacts with AMBRA1. Forms a complex with BECN1, PIK3R4 and either UVRAG and KIAA0226/Rubicon, or with ATG14. In this complex, presence of UVRAG and ATG14 are mutually exclusive (By similarity). Part of a complex composed of PIK3R4 and PIK3CB. Interacts with RAB7A in the presence of PIK3R4. Interacts with BECN1P1/BECN2 (By similarity). {ECO:0000250}.
KEGG pathways: Inositol phosphate metabolism; Phagosome; Regulation of autophagy; Tuberculosis
GO function: 1-phosphatidylinositol-3-kinase activity (ISS); ATP binding (IEA); protein kinase activity (IMP)
GO process: autophagic vacuole assembly (IEA); cytokinesis (ISS); early endosome to late endosome transport (ISS); endosome organization (IEA); phosphatidylinositol-3-phosphate biosynthetic process (IBA); phosphatidylinositol-mediated signaling (IEA); protein phosphorylation (IMP); protein processing (IEA); regulation of protein secretion (IEA); response to leucine (IEA)
GO component: late endosome (ISS); midbody (ISS); phagocytic vesicle (IDA); phosphatidylinositol 3-kinase complex (IBA)
Domains: Armadillo-type fold; C2 domain; Phosphatidylinositol 3-/4-kinase, catalytic domain; Phosphatidylinositol 3-kinase, C2 domain; Phosphatidylinositol 3-kinase, Vps34 type; Phosphatidylinositol 3/4-kinase, conserved site; Phosphatidylinositol Kinase; Phosphoinositide 3-kinase, accessory (PIK) domain; Protein kinase-like domain

This is Pik3c3, phosphoinositide-3-kinase, class 3 (Mus musculus).